# alpha-methylacyl-CoA racemase
EC 5.1.99.4
Class: Isomerases > Racemases and epimerases > Acting on other compounds
Systematic name: 2-methylacyl-CoA 2-epimerase

Reaction:
- (2S)-2-methylacyl-CoA = (2R)-2-methylacyl-CoA

Reactions in KEGG:
- (2S)-2-Methylacyl-CoA <=> (2R)-2-Methylacyl-CoA (R04729)
- (25R)-3alpha,7alpha,12alpha-Trihydroxy-5beta-cholestan-26-oyl-CoA <=> (25S)-3alpha,7alpha,12alpha-Trihydroxy-5beta-cholestan-26-oyl-CoA (R08734)
- (25R)-3alpha,7alpha-Dihydroxy-5beta-cholestanoyl-CoA <=> (25S)-3alpha,7alpha-Dihydroxy-5beta-cholestanoyl-CoA (R08739)
- (25R)-3-Oxocholest-4-en-26-oyl-CoA <=> (25S)-3-Oxocholest-4-en-26-oyl-CoA (R13462)

Substrates:
- (2S)-2-methylacyl-CoA

Products:
- (2R)-2-methylacyl-CoA

Pathways:
- Primary bile acid biosynthesis (map00120)
- Steroid degradation (map00984)
- Metabolic pathways (map01100)
- Microbial metabolism in diverse environments (map01120)

Comment:
- alpha-methyl-branched acyl-CoA derivatives with chain lengths of more than C10 are substrates. Also active towards some aromatic compounds (e.g. ibuprofen) and bile acid intermediates, such as trihydroxycoprostanoyl-CoA. Not active towards free acids

Orthologs:
- alpha-methylacyl-CoA racemase (AMACR, mcr, K01796): human AMACR

History:
- EC 5.1.99.4 created 1999

References:
- Schmitz W et al. Purification and properties of an alpha-methylacyl-CoA racemase from rat liver. Eur J Biochem 222:313-23 (1994) PMID:8020470
